Reaction: UDPglucose:flavonol 3-O-D-glucosyltransferase
KEGG reaction R06611

## Equation
Kaempferol + UDP-glucose <=> Kaempferol 3-O-glucoside + UDP

## Compounds
* UDP (C00015, C9H14N2O12P2)
* UDP-glucose (C00029, C15H24N2O17P2)
* Kaempferol (C05903, C15H10O6)
* Kaempferol 3-O-glucoside (C12249, C21H20O11)

## Substrate-product pairs
* UDP / UDP-glucose (RC00005)
* Kaempferol / Kaempferol 3-O-glucoside (RC00171)

## Pathways
* Flavone and flavonol biosynthesis (map00944)
* Biosynthesis of secondary metabolites (map01110)

## Enzymes
* flavonol 3-O-glucosyltransferase (EC 2.4.1.91)

## Orthologs
* flavonol 3-O-glucosyltransferase (K10757): Arabidopsis UGT78D2

## Comment
* flavonol 3-O-glucosyltransferase
